A biochemical reaction

## Equation
Taurochenodeoxycholate + H2O <=> Chenodeoxycholate + Taurine

## Compounds
* H2O (C00001, H2O)
* Taurine (C00245, C2H7NO3S)
* Chenodeoxycholate (C02528, C24H40O4)
* Taurochenodeoxycholate (C05465, C26H45NO6S)

## Substrate-product pairs
* Chenodeoxycholate / Taurochenodeoxycholate (RC00090)
* Taurine / Taurochenodeoxycholate (RC00096)

## Pathways
* Primary bile acid biosynthesis (map00120)

The reaction described above: chenodeoxycholoyltaurine amidohydrolase
KEGG reaction R03977

## Enzymes
* choloylglycine hydrolase (EC 3.5.1.24)
* chenodeoxycholoyltaurine hydrolase (EC 3.5.1.74)

## Orthologs
* choloylglycine hydrolase (cbh, bsh, K01442)

## Cross-references
* RHEA: 16312
